Propranolol (INN)
KEGG drug D08443

Properties
  Formula: C16H21NO2
  Exact mass: 259.1572
  Mol weight: 259.34

Efficacy
  Antiarrhythmic, Antihypertensive, beta-Adrenergic receptor antagonist

Targets
  ADRB

Pathways of the targets
  Neuroactive ligand-receptor interaction (hsa04080)
  Adrenergic signaling in cardiomyocytes (hsa04261)

Metabolism
  Enzyme: CYP2D6, CYP1A2, CYP2C19

Class
  Cardiovascular agent
  DG01466  Adrenergic receptor antagonist
  DG01464  beta-Adrenergic receptor antagonist (Beta blocker)
  DG01653  Antiarrhythmics
  DG01806  Class II antiarrhythmic agent
  DG03231  Antihypertensive
  Metabolizing enzyme substrate
  DG01892  CYP1A2 substrate
  DG01639  CYP2C19 substrate
  DG01644  CYP2D6 substrate

Classification
  Anatomical Therapeutic Chemical (ATC) classification > C CARDIOVASCULAR SYSTEM > C07 BETA BLOCKING AGENTS > C07A BETA BLOCKING AGENTS > C07AA Beta blocking agents, non-selective > C07AA05 Propranolol
  Drug groups > Cardiovascular agent > DG01466  Adrenergic receptor antagonist > DG01464  beta-Adrenergic receptor antagonist (Beta blocker) > DG00305  Propranolol
  Drug groups > Cardiovascular agent > DG01653  Antiarrhythmics > DG01806  Class II antiarrhythmic agent > DG00305  Propranolol
  Drug groups > Cardiovascular agent > DG03231  Antihypertensive > DG00305  Propranolol
  Drug groups > Metabolizing enzyme substrate > DG01892  CYP1A2 substrate > DG00305  Propranolol
  Drug groups > Metabolizing enzyme substrate > DG01639  CYP2C19 substrate > DG00305  Propranolol
  Drug groups > Metabolizing enzyme substrate > DG01644  CYP2D6 substrate > DG00305  Propranolol
  Target-based classification of drugs > G Protein-coupled receptors > Rhodopsin family > Adrenaline > ADRB
  Drug metabolizing enzymes and transporters [br08309.html] > Drug metabolizing enzymes

Comment
  Class II antiarrhythmic agent
  Propranolol derivative
  Same as: C07407
  ATC code: C07AA05
  Chemical structure group: DG00305
  Product (DG00305): D00483<JP/US>

Cross-references
  CAS: 525-66-6
  PubChem: 96025129
  LigandBox: D08443
  NIKKAJI: J6.653B
